MNXR99463: D-Tagatose 1-phosphate D-glyceraldehyde-3-phosphate-lyase

Reaction: D-Tagatose 1-phosphate (MNXM11293) = 2 H(+) (MNXM1) + D-glyceraldehyde (MNXM435) + dihydroxyacetone phosphate (MNXM77)
Mass and charge balanced.
Compounds:
- D-Tagatose 1-phosphate (MNXM11293; chebi:170862), C6H13O9P, charge 0, SMILES O=C(COP(=O)(O)O)[C@@H](O)[C@@H](O)[C@H](O)CO
- H(+) (MNXM1; mnx:PROTON), H, charge 1, SMILES [H+]
- D-glyceraldehyde (MNXM435; chebi:17378), C3H6O3, charge 0, SMILES O=C[C@H](O)CO
- dihydroxyacetone phosphate (MNXM77; chebi:57642), C3H5O6P, charge -2, SMILES O=C(CO)COP(=O)([O-])[O-]

The same reaction in each source database:
- BiGG FBA5 (D-Tagatose 1-phosphate D-glyceraldehyde-3-phosphate-lyase): Dihydroxyacetone phosphate + D-Glyceraldehyde = D-Tagatose-1-phosphate
